RHEA:48016: 4-methyl-5-nitrocatechol 5-monooxygenase

Enzyme classification: EC 1.14.13.210, 4-methyl-5-nitrocatechol 5-monooxygenase
Equation: 4-methyl-5-nitrocatechol + NADH + O2 = 2-hydroxy-5-methylquinone + nitrite + NAD(+) + H2O + H(+)
Left side:
- 4-methyl-5-nitrocatechol: CHEBI:81666; formula C7H7NO4, charge 0; SMILES Cc1cc(O)c(O)cc1[N+](=O)[O-]
- NADH [NADH(2−)]: CHEBI:57945; formula C21H27N7O14P2, charge -2; SMILES NC(=O)C1=CN([C@@H]2O[C@H](COP(=O)([O-])OP(=O)([O-])OC[C@H]3O[C@@H](n4cnc5c(N)ncnc54)[C@H](O)[C@@H]3O)[C@@H](O)[C@H]2O)C=CC1
- O2 [dioxygen]: CHEBI:15379; formula O2, charge 0; SMILES O=O
Right side:
- 2-hydroxy-5-methylquinone [2-oxido-5-methylquinone]: CHEBI:88190; formula C7H5O3, charge -1; SMILES CC1=CC(=O)C([O-])=CC1=O
- nitrite: CHEBI:16301; formula NO2, charge -1; SMILES O=N[O-]
- NAD(+) [NAD(1−)]: CHEBI:57540; formula C21H26N7O14P2, charge -1; SMILES NC(=O)c1ccc[n+]([C@@H]2O[C@H](COP(=O)([O-])OP(=O)([O-])OC[C@H]3O[C@@H](n4cnc5c(N)ncnc54)[C@H](O)[C@@H]3O)[C@@H](O)[C@H]2O)c1
- H2O [water]: CHEBI:15377; formula H2O, charge 0; SMILES O
- H(+) [hydron]: CHEBI:15378; formula H, charge 1; SMILES [H+]
Reaction SMILES (left to right): CC1=C([N+](=O)[O-])C=C(O)C(O)=C1.NC(=O)C1=CN([C@@H]2O[C@H](COP(=O)([O-])OP(=O)([O-])OC[C@H]3O[C@@H](N4C=NC5=C4N=CN=C5N)[C@H](O)[C@@H]3O)[C@@H](O)[C@H]2O)C=CC1.O=O>>CC1=CC(=O)C([O-])=CC1=O.O=N[O-].NC(=O)C1=CC=C[N+]([C@@H]2O[C@H](COP(=O)([O-])OP(=O)([O-])OC[C@H]3O[C@@H](N4C=NC5=C4N=CN=C5N)[C@H](O)[C@@H]3O)[C@@H](O)[C@H]2O)=C1.[H]O[H].[H+]
Status: approved, chemically balanced.
Cross-references: MetaCyc RXN-8821; KEGG R09236

Enzymes curated in Swiss-Prot (1 proteins, 1 organisms):
- Burkholderia sp: dntB, 4-methyl-5-nitrocatechol 5-monooxygenase (Q2PWU9; experimental; PMID:16751499, PMID:8830701)

Literature: PMID:16751499, PMID:8830701
